Ftcd (MGI:MGI:1339962)
Organism: Mus musculus
Type: Gene Ontology causal activity model

Annotated activities:
- Ftcd has formimidoyltetrahydrofolate cyclodeaminase activity [PMID 10773664]
- Ftcd has glutamate formimidoyltransferase activity [PMID 10773664]
- Ftcd acts causally upstream of or within L-histidine catabolic process [PMID 10773664]
Other statements:
- Ftcd (located in Golgi apparatus) [PMID 19766735]